Drug: Isotretinoin anisatil (USAN)
KEGG drug D04636

Properties
* Formula: C29H36O4
* Exact mass: 448.2614
* Mol weight: 448.59

Efficacy
* Anti-acne, Keratolytic, Retinoic acid receptor (RAR) agonist

Targets
* NR1B (RAR)

Pathways of the targets
* Th17 cell differentiation (hsa04659)

Class
* Vitamin and mineral
* DG01604  Retinol derivative

Classification
* Anatomical Therapeutic Chemical (ATC) classification > D DERMATOLOGICALS > D10 ANTI-ACNE PREPARATIONS > D10A ANTI-ACNE PREPARATIONS FOR TOPICAL USE > D10AD Retinoids for topical use in acne > D10AD04 Isotretinoin
* Anatomical Therapeutic Chemical (ATC) classification > D DERMATOLOGICALS > D10 ANTI-ACNE PREPARATIONS > D10B ANTI-ACNE PREPARATIONS FOR SYSTEMIC USE > D10BA Retinoids for treatment of acne > D10BA01 Isotretinoin
* Drug groups > Vitamin and mineral > DG01604  Retinol derivative > DG00434  Isotretinoin
* Target-based classification of drugs > Nuclear receptors > Thyroid hormone like receptors > Retinoic acid receptor (RAR) > NR1B (RAR)

Comment
* ATC code: D10AD04 D10BA01
* Chemical structure group: DG00434
* Product (DG00434): D00348<US>

Cross-references
* CAS: 127471-94-7
* PubChem: 47206479
* LigandBox: D04636
